H. pylori core oligosaccharide-lipid A (cpd46744) in ModelSEED biochemistry

formula C123H225N3O54P, charge -1, mass 2641.092; SMILES CCCCCCCCCCCCCCCCCC(=O)O[C@H](CCCCCCCCCCCCC)CC(=O)N[C@H]1[C@H](OC[C@H]2O[C@H](OP(=O)([O-])OCC[NH3+])[C@H](NC(=O)C[C@H](O)CCCCCCCCCCCCCCC)[C@@H](OC(=O)C[C@H](O)CCCCCCCCCCCCC)[C@@H]2O)O[C@H](CO[C@]2(C(=O)[O-])C[C@@H](O)[C@@H](O[C@H]3O[C@H]([C@@H](O)CO)[C@@H](O)[C@H](O[C@H]4O[C@H]([C@H](O)CO)[C@@H](O)[C@H](O)[C@@H]4O[C@H]4O[C@H]([C@H](O)CO[C@@H]5O[C@H](CO)[C@H](O[C@H]6O[C@H](CO)[C@@H](O)[C@H](O)[C@H]6O)[C@H](O)[C@H]5O)[C@@H](O)[C@H](O)[C@@H]4O)[C@@H]3O)[C@@H]([C@H](O)CO)O2)[C@@H](O)[C@@H]1O; InChIKey MUWGLRQKQFMZCF-FKCDQASESA-M

Synonyms: alpha-D-Glc-(1->4)-beta-D-Gal-(1->7)-alpha-D,D-Hep-(1->2)-alpha-L,D-Hep-(1->3)-alpha-L,D-Hep-(1->5)-tetra-acylated lipid A (H. pylori)

MetaCyc CPD2DNV-18

Formed in:
- UDP-glucose + beta-D-Gal-(1->7)-alpha-D,D-Hep-(1->2)-alpha-L,D-Hep-(1->3)-alpha-L,D-Hep-(1->5)-tetra-acylated lipid A (H. pylori) <=> UDP + H+ + H. pylori core oligosaccharide-lipid A (rxn57038)
Consumed in:
- Helicobacter pylori O-antigen + H. pylori core oligosaccharide-lipid A <=> H+ + Bactoprenyl diphosphate + H. pylori lipopolysaccharide (rxn59685)